Structural Basis for Dual Functionality of Isoflavonoid O-Methyltransferases in the Evolution of Plant Defense Responses
Structural Basis for Dual Functionality of Isoflavonoid O-Methyltransferases in the Evolution of Plant Defense Responses. Chang-Jun Liu, et al. Plant Cell. 2006 Dec;18(12):3656-3669. PMC1785397, F1

Biosynthesis of 6aR,11aR-Medicarpin and 6aR,11aR-Pisatin.CHS, chalcone synthase; CHR, chalcone reductase; CHI, chalcone isomerase; HI4′OMT, 2-hydroxyisoflavanone 4′-O-methyltransferase; HM3OMT, 6a-hydroxymaackiain 3-O-methyltransferase; I7OMT, isoflavone 7-O-methyltransferase; DHase, isoflavanone dehydratase. The double arrows indicate multiple steps in the biosynthetic pathway. The brackets around CHR signify that chalcone reductase is only necessary for forming liquiritigenin. Red asterisks indicate the stereogenic carbons in the hydroxyisoflavanone substrate of HI4′OMT and its resultant product.
